TLR-4/LPS signaling pathway activated by LPS in ALD
Critical Roles of Kupffer Cells in the Pathogenesis of Alcoholic Liver Disease: From Basic Science to Clinical Trials. Tao Zeng, et al. Front Immunol. 2016;7:538. PMC5126119, F2

Overview of TLR-4/LPS signaling pathway activated by LPS in ALD. Chronic ethanol exposure leads to increased translocation of LPS to liver. In liver, LBP (the shuttle protein) transfers LPS to CD14, which facilitates the binding of LPS to TLR-4/MD-2 complex. TLR4 undergoes dimerization and transduces signal by two different pathways, i.e., MyD88-dependent and TRIF-dependent pathways. The former pathway included the recruitment of IRAK4, IRAK1, and TRAF-6, which ultimately leads to the production of pro-inflammatory cytokines by the activation of NF-κB and MAPK. In the second scenario, TRIF triggers a signaling pathway which controls the production of type I interferon and some other cytokines, as well as the late-phase activation of NF-κB and MAPK.

Possible Homo sapiens genes, matched automatically to the figure's text: LBP, IRAK1, IRAK4, TRAF6, IRF3, EGR1, CD14, MYD88
Possible Mus musculus genes, matched automatically to the figure's text: Lbp, Irak1, Irak4, Traf6, Ie, Cd14, Myd88
